CELL SURFACE
Organism: Homo sapiens
Source: DGIdb, category

Members (657):
- 2, AAMP, ABCA1, ABCA7, ABCB1, ABCB11, ABCC2, ACE2, ACHE, ACKR3, ACVR1B, ACVR2A, ACVRL1, ADA, ADAM10, ADAM15, ADAM17, ADAM2, ADAM8, ADAM9, ADAMTS13, ADAMTS15, ADAMTS7, ADAMTS9, ADCYAP1R1, ADGRA2, ADGRE2, ADGRF5, ADGRG2, ADGRG6, ADGRV1, ADIPOQ, ADRA2B, ADTRP, AGER, AIMP1, AJAP1, ALPP, AMBP, AMELX, ANGPTL3, ANK3, ANO6, ANOS1, ANTXR1, ANTXR2, ANTXRL, ANXA1, ANXA2, ANXA4
- ANXA9, AOC3, APMAP, APOA1, APOA4, APOH, APP, AQP11, AREG, ARMS2, ARSB, ART1, ASIC1, ATP1A2, ATP5F1A, ATP5F1B, ATP5IF1, AVPR1A, AXL, BACE1, BGN, BMP10, BMP2, BMPR1B, BMPR2, BSN, BSPH1, BST2, C1QA, C1QB, C1QBP, C1QC, C3, C4B, CA4, CACNG2, CACNG4, CALR, CAPN5, CASR, CAV3, CCL17, CCL5, CCR10, CCR5, CCR6, CCR7, CCR9, CD109, CD151
- CD1B, CD1D, CD2, CD200, CD200R1, CD209, CD22, CD226, CD24, CD28, CD36, CD38, CD40, CD40LG, CD44, CD46, CD47, CD53, CD55, CD58, CD59, CD5L, CD6, CD63, CD74, CD80, CD81, CD82, CD86, CD8B, CD8B2, CD99L2, CDH17, CDH2, CDH5, CEACAM1, CEACAM19, CEACAM20, CEACAM3, CEACAM4, CEACAM5, CEACAM6, CEACAM7, CEACAM8, CFC1, CFC1B, CFP, CFTR, CHI3L1, CHRNA1
- CLCN3, CLDND1, CLEC17A, CLEC1B, CLEC2D, CLEC5A, CLEC7A, CLEC9A, CLIC4, CLMP, CLSTN1, CLSTN2, CLSTN3, CLU, CNTN1, CNTNAP2, COL23A1, CORIN, CPM, CR1, CRIPTO, CRIPTO3, CRYAB, CSF1R, CSPG4, CSPG5, CST8, CTNND1, CUZD1, CX3CL1, CX3CR1, CXCR2, CXCR3, CXCR4, CYP2W1, DCBLD2, DCC, DCSTAMP, DIP2A, DLG4, DMD, DPP4, DSCAML1, DSG2, DUOX1, DUOX2, EFNB1, EGFL7, EGFL8, EGFR
- ELANE, ELSPBP1, EMP2, ENO1, ENPP1, ENTPD1, ENTPD6, EPCAM, EPHA2, EPHA4, EPHB2, EPO, EPPIN, ERP29, ERP44, F2R, F3, FAM234A, FAP, FAS, FCER1A, FCER1G, FCRL1, FCRL2, FCRL3, FCRL4, FCRL5, FERMT2, FGA, FGB, FGF10, FGFBP1, FGFR2, FGFR3, FGG, FLT3LG, FOLH1, FOLR1, FOLR2, FURIN, FUT4, FYN, FZD1, FZD10, FZD3, FZD4, FZD5, FZD6, FZD9, GGT1
- GHR, GHRHR, GHSR, GJD3, GLDN, GP1BA, GP2, GP6, GPC1, GPC2, GPC3, GPC4, GPC5, GPC6, GPIHBP1, GPR37, GPR39, GPRC5B, GREM1, GRIA1, GRIN1, GRIN2A, GRIN2B, GYPA, H1-1, H2BC1, HAVCR1, HAVCR2, HBEGF, HCST, HHIP, HILPDA, HJV, HLA-A, HLA-B, HLA-C, HLA-DMA, HLA-DPA1, HLA-DPB1, HLA-DRA, HLA-DRB1, HLA-E, HLA-F, HLA-H, HM13, HMGB1, HMMR, HNRNPU, HPN, HRG
- HSP90AA1, HSP90AB1, HSPA2, HSPA5, HSPA8, HSPD1, HTR1A, HTR3B, HYAL2, HYAL4, ICAM1, IDE, IGF2R, IGHM, IGSF3, IGSF5, IL13RA2, IL15RA, IL17RC, IL1A, IL1RAPL1, IL27, IL2RB, IL2RG, INTU, IQGAP2, IRAK1, IRAK4, ISLR2, ITGA1, ITGA2, ITGA2B, ITGA3, ITGA4, ITGA5, ITGA6, ITGA7, ITGA8, ITGAD, ITGAL, ITGAM, ITGAV, ITGAX, ITGB1, ITGB2, ITGB3, ITGB4, ITGB5, ITGB6, ITGB7
- ITGB8, ITGBL1, JAM2, KCNA1, KCNA5, KCNB1, KCNC1, KCNE1, KCNE2, KCNH2, KCNH5, KCNK2, KCNN2, KCNQ3, KDM1A, KISS1R, KLRB1, KLRK1, KRT10, KRT4, L1CAM, LAMP2, LAMP3, LAYN, LBP, LDLR, LGALS3, LILRA5, LILRB2, LILRB4, LIPG, LMAN2, LMO7, LPAR1, LPAR2, LPL, LRFN1, LRFN2, LRFN3, LRFN4, LRFN5, LRP4, LRP6, LRP8, LRPAP1, LRRC32, LRRC8A, LRRTM1, LTF, LY6D
- LYN, LYPLA1, LYZL6, MAS1, MBL2, MBP, MELTF, MET, MICA, MICB, MIF, MME, MMP16, MPL, MPZL1, MRC1, MRGPRX1, MS4A1, MSLN, MSLNL, MSN, MST1R, MXRA8, MYD88, MYO18A, NCAM1, NCR2, NDP, NECTIN2, NEO1, NGFR, NLGN1, NLGN2, NLGN3, NLGN4X, NLGN4Y, NOD2, NOTCH1, NOTCH2, NOTCH3, NOTCH4, NPTN, NRDC, NRROS, NRXN1, NT5E, NTRK1, NTSR1, OTOA, P2RY1
- P2RY12, PACC1, PAWR, PCSK6, PCSK9, PDGFA, PDGFB, PDGFC, PDIA3, PDIA4, PHB1, PHB2, PICALM, PKD1, PKD1L3, PKD2L1, PLA2G1B, PLA2R1, PLAT, PLAU, PLAUR, PLG, PLVAP, PLXNB2, PLXNB3, PPFIA2, PPFIA4, PRLR, PRNP, PROCR, PROM1, PROM2, PSEN1, PSG1, PSG11, PSG2, PSG3, PSG4, PSG5, PSG6, PSG7, PSG8, PSG9, PTGFRN, PTPRC, PTPRJ, PTPRK, PTPRT, PVR, PXDN
- RALA, RAMP1, RAMP2, RAMP3, RC3H2, RER1, RGMA, RHAG, ROBO1, ROBO2, ROR1, ROR2, RPS6KB1, RSPO2, RTN2, RTN4R, RTN4RL1, RTN4RL2, RTP1, RTP2, S100A10, SARM1, SCARA5, SCARB1, SCN5A, SCUBE1, SCUBE2, SCUBE3, SDC1, SDC2, SDC3, SDC4, SERPINF2, SFRP1, SFRP4, SHH, SIRPA, SIRPB1, SLAMF8, SLAMF9, SLC1A1, SLC1A2, SLC1A3, SLC1A4, SLC24A1, SLC26A9, SLC32A1, SLC34A1, SLC39A6, SLC3A2
- SLC46A1, SLC46A2, SLC4A1, SLC4A4, SLC6A1, SLC6A2, SLC6A3, SLC7A11, SLC9A1, SLC9A3, SLITRK3, SLITRK6, SMIM1, SORL1, SORT1, SPARC, SPN, SRPX, SRPX2, STRC, STRCP1, STX4, SULF1, SULF2, TACR1, TECTB, TEK, TF, TFPI, TFRC, TGFA, TGFB1, TGFB3, TGFBI, TGFBR1, TGFBR3, THBD, THBS1, THY1, TIGIT, TIMP1, TIRAP, TLN1, TLR2, TLR3, TLR4, TMEM102, TMEM8B, TMIGD1, TMPRSS11F
- TMX3, TNF, TNFRSF10A, TNFRSF10B, TNFRSF10C, TNFRSF10D, TNFRSF1A, TNFRSF4, TNFSF18, TNFSF4, TNN, TNR, TNS1, TPBG, TPO, TREM1, TREM2, TREML1, TREML2, TREML4, TRPC4, TRPV2, TRPV4, TSHR, TSPAN14, TSPAN15, TSPAN32, TSPAN33, TSPAN5, TSPAN7, TSPAN8, TSPEAR, TYRO3, TYROBP, ULBP2, UMOD, UMODL1, UNC5C, UNC5D, UPK1A, USP14, VAMP3, VAMP4, VAMP5, VASN, VCAM1, VEGFA, VWDE, WIF1, WNT1
- WNT3A, WNT4, WNT5A, WNT6, WNT7A, ZDHHC5, ZPLD1